MNXR196815: reaction in the MetaNetX namespace

Reaction: D-glucose (MNXM1364061) + ginsenoside Mx (MNXM1368234) = ginsenoside C-Mx1 (MNXM148259) + H2O (WATER)
Mass and charge balanced.

The same reaction in each source database:
- MetaCyc RXN-14614: ginsenoside C-Mx1 + H2O => ginsenoside Mx + D-glucopyranose
